probable ATP-binding component of ABC transporter (PA3538)

Organism: Pseudomonas aeruginosa PAO1
Location: Cytoplasmic Membrane
General function: transport
Specific function: ATP binding, ATPase activity, transporter activity, hydrolase activity, acting on acid anhydrides, catalyzing transmembrane movement of substances

Gene Ontology:
Component: ATP-binding cassette (ABC) transporter complex
Function: ATP binding; ATPase activity; transporter activity; hydrolase activity, acting on acid anhydrides, catalyzing transmembrane movement of substances
Process: transport